Cadmium Chloride
Hyalella, Comparative Toxicogenomics Database, MeSH D019256

Effects on cell and tissue processes:
- Cadmium Chloride results in decreased glycogen biosynthetic process (PMID 24325969)
- Cadmium Chloride results in increased lipid catabolic process (PMID 24325969)
- Cadmium Chloride results in increased superoxide dismutase activity (PMID 24325969)
- Cadmium Chloride results in decreased triglyceride biosynthetic process (PMID 24325969)
